Pathway figure: VHF and pathogenicity have some signaling mechanisms in common
Paper: Vegetative Hyphal Fusion Is Not Essential for Plant Infection by Fusarium oxysporum  . Rafael C. Prados Rosales, et al. Eukaryot Cell. 2008 Jan;7(1):162-171. PMC2224152, F7
Automatic matches of the figure's words to Homo sapiens gene names (unchecked): MAP2K7, MAP2K6, MAP2K4, MAP2K3, MAP2K5

Caption: VHF and pathogenicity have some signaling mechanisms in common. The Fmk1 MAPK cascade regulates both VHF and virulence-related functions such as adhesion and invasive growth. By contrast, Fso1 functions in a distinct pathway which is essential for VHF but contributes only marginally to virulence, indicating that VHF is not essential for pathogenicity on plants.
